Cep112 (MGI:MGI:1923673)
GO-CAM causal activity model. Organism: Mus musculus.

Annotated activities:
- Cep112 acts causally upstream of or within receptor localization to synapse [sequence orthology: GO_REF:0000008]
- Cep112 has no recorded molecular function [no data found: GO_REF:0000015]
Other statements:
- Cep112 (located in inhibitory synapse) [sequence orthology: GO_REF:0000008]
- Cep112 (located in plasma membrane) [sequence orthology: GO_REF:0000008]